Reaction catalysed:
- an N-acetyl-beta-D-glucosaminyl derivative + UDP-alpha-D-galactose = a beta-D-galactosyl-(1->4)-N-acetyl-beta-D-glucosaminyl derivative + UDP + H(+)
Rhea reactions: an N-acetyl-beta-D-glucosaminyl derivative + UDP-alpha-D-galactose = a beta-D-galactosyl-(1->4)-N-acetyl-beta-D-glucosaminyl derivative + UDP + H(+) (RHEA:22932)
Cofactors recorded on its proteins: Mn(2+) (13)
Pathways recorded on its proteins:
- Protein modification; protein glycosylation (13)
- Glycolipid biosynthesis (4)

Swiss-Prot proteins (13 in 6 organisms):
- Bos taurus (Bovine): B4GALT1 (P08037), B4GALT3 (Q5EA87)
- Cricetulus griseus (Chinese hamster) (Cricetulus barabensis griseus): B4GALT2 (Q80WN9), B4GALT3 (Q80WN8)
- Homo sapiens (Human): B4GALT1 (P15291), B4GALT2 (O60909), B4GALT3 (O60512)
- Mus musculus (Mouse): B4galt1 (P15535), B4galt2 (Q9Z2Y2), B4galt3 (Q91YY2)
- Pongo abelii (Sumatran orangutan) (Pongo pygmaeus abelii): B4GALT3 (Q5NVN3)
- Rattus norvegicus (Rat): B4galt1 (P80225), B4galt3 (Q6P768)

This is EC 2.4.1.38, beta-N-acetylglucosaminylglycopeptide beta-1,4-galactosyltransferase.
Other names: GalT; glycoprotein 4-beta-galactosyltransferase; thyroid galactosyltransferase; UDP-galactose--glycoprotein galactosyltransferase
Class: Transferases (EC 2.-.-.-) > Glycosyltransferases (EC 2.4.-.-) > Hexosyltransferases (EC 2.4.1.-)
Comments:
- Terminal N-acetyl-beta-D-glucosaminyl residues in polysaccharides, glycoproteins and glycopeptides can act as acceptor.
- High activity is shown toward such residues in branched-chain polysaccharides when these are linked by beta-1,6 links to galactose residues; lower activity toward residues linked to galactose by beta-1,3 links.
- A component of EC 2.4.1.22.
